# Ailanthinone
KEGG compound C08746

Properties:
Formula: C25H34O9
Exact mass: 478.2203
Mol weight: 478.53

Classification:
Phytochemical compounds > Terpenoids > Triterpenoids (C30) > Dammarenes

Cross-references:
CAS: 53683-73-1
PubChem: 10939
ChEBI: 2521
KNApSAcK: C00003696
J-GLOBAL: J20.603B
